Traf6 (MGI:MGI:108072)
Organism: Mus musculus
Type: Gene Ontology causal activity model

Annotated activities:
- Traf6 acts causally upstream of or within antigen processing and presentation of exogenous peptide antigen via MHC class II [PMID 14499111]
- Traf6 acts causally upstream of or within regulation of immunoglobulin production [PMID 12958312]
- Traf6 acts causally upstream of or within T-helper 1 type immune response [PMID 14499111]
- Traf6 acts causally upstream of or within cell development (occurs in epithelial cell; occurs in thymus primordium) [PMID 15705807]
- Traf6 acts causally upstream of or within protein ubiquitination [PMID 22095711]
- Traf6 acts causally upstream of or within ossification [PMID 10215628]
- Traf6 acts causally upstream of or within lipopolysaccharide-mediated signaling pathway [PMID 26458771]
- Traf6 acts causally upstream of or within animal organ morphogenesis [PMID 15705807]
- Traf6 acts causally upstream of or within positive regulation of canonical NF-kappaB signal transduction [GO_REF:0000008]
- Traf6 acts causally upstream of or within positive regulation of interleukin-12 production [PMID 14499111]
- Traf6 acts causally upstream of or within myeloid dendritic cell differentiation [PMID 14499111]
- Traf6 acts causally upstream of or within protein autoubiquitination [PMID 23776175]
- Traf6 acts causally upstream of or within odontogenesis of dentin-containing tooth [PMID 14699584]
- Traf6 acts causally upstream of or within signal transduction [PMID 12958312]
- Traf6 acts causally upstream of or within immune response [PMID 15705807]
- Traf6 acts causally upstream of or within cellular response to lipopolysaccharide [PMID 23776175]
- Traf6 acts causally upstream of or within positive regulation of interleukin-6 production [PMID 14499111]
- Traf6 has protein binding; input Peli3 [PMID 23042151]
- Traf6 has protein binding; input Nlrc3 [PMID 22863753]
- Traf6 has ubiquitin conjugating enzyme binding [PMID 23776175]
- Traf6 has ubiquitin protein ligase activity; part of positive regulation of canonical NF-kappaB signal transduction [PMID 22863753]
- Traf6 has ubiquitin protein ligase activity; input Irf7 [PMID 23042151]
- Traf6 has ubiquitin protein ligase activity [PMID 16252010]
Other statements:
- Traf6 (part of protein-containing complex) [PMID 23776175]